MNXR109433: reaction in the MetaNetX namespace

Reaction: Reduced acceptor (MNXM1102419) + 1,1,1-trichloro-2,2-bis(4-chlorophenyl)ethane (MNXM2659) + O2 (MNXM735438) = (1S,2S)-DDT-2,3-dihydrodiol (MNXM4161) + Acceptor (MNXM8975)
Not balanced or not checked.

The same reaction in each source database:
- KEGG R05260: DDT + Reduced acceptor + Oxygen <=> cis-2,3-Dihydrodiol 1,1,1-trichloro-2,2-bis(4'-chlorophenyl)ethane + Acceptor
